SynGO synapse annotation of Tac1
GO-CAM causal activity model. Organism: Rattus norvegicus.
Rationale: Immunogold EM of rat spinal cord showed substance P (gene TAC1) and serotonin particles at large dense core vesicles in the same presynape. The presented EM image does not show a postsynaptic structure, authors comment on this and mention this was observed in multiple images (data not shown). Similarly, Bolam et al. (PMID:2454839) reported presynaptic substance P was observed at symmetric synapses in rat neostriatum.. Experimental description: "Adult male rats were fixed by perfusion in 300 ml of glutaraldehyde in 0.1 M cacodylate buffer (pH 7.6); raphe nuclei of the medulla oblongata and ventral horn of the spinal cord were carefully dissected and post-fixed by immersion for 1 h in 0.5% OS04 diluted in the same cacodylate buffer."
Gene products: Tac1

Annotated activities:
1. activity of Tac1 [electron microscopy, immunodetection assay: PMID 6167867]
   occurs in: neuronal dense core vesicle (part of spinal cord) [PMID 6167867]